3-dehydro-L-threonate (cpd24430) in ModelSEED biochemistry

formula C4H5O5, charge -1, mass 134.0; SMILES O=C([O-])[C@H](O)C(=O)CO; InChIKey SCSGVVIUUUPOOJ-GSVOUGTGSA-M

Synonyms: (2R)-2,4-dihydroxy-3-oxobutanoate; 3-dehydro-D-erythronate

MetaCyc CPD-363

Formed in:
- NAD + Threonate <=> NADH + H+ + 3-dehydro-L-threonate (rxn20017, EC 1.1.1.129)
- (3R)-3,4-dihydroxy-2-oxobutanoate <=> 3-dehydro-L-threonate (rxn42196, EC 5.3.1.35)
Consumed in:
- ATP + 3-dehydro-L-threonate <=> ADP + H+ + (2R)-2-hydroxy-3-oxo-4-(phosphonatooxy)butanoate (rxn44182, EC 2.7.1.217)